Reaction: L-glutamate:NAD+ oxidoreductase
KEGG reaction R13714

[Equation]
L-Glutamate + NAD+ <=> 2-Iminoglutarate + NADH + H+

[Substrate-product pairs]
  L-Glutamate / 2-Iminoglutarate (RC02566)

[Enzymes]
  glutamate dehydrogenase (NAD+) (EC 1.4.1.2)

[Orthologs]
  glutamate dehydrogenase (gudB, rocG, K00260)
  glutamate dehydrogenase (GDH2, K15371): budding yeast GDH2

[Comment]
  the first step of two-step reaction (see R00243, R13714+R13715)
